Regulator: ACAN
Type: protein
Organism: Homo sapiens
Identifier: P16112
Protein name: Aggrecan core protein

Targets:
1. ACAN up-regulates ECM_synthesis (phenotype). PMID 10922468, PMID 16051604
2. ACAN up-regulates the activity of A5/b1 integrin (complex) by binding. PMID 16051604
3. ACAN up-regulates the activity of Av/b3 integrin (complex) by binding. PMID 16051604